1,6-anhydro-N-acetylmuramate degradation in Yersinia pestis bv. Antiqua (strain Antiqua)

Class: Amino-sugar metabolism

Member: Anhydro-N-acetylmuramic acid kinase, gene anmK (YPA_1718), UniProt Q1C788, EC 2.7.1.170
  1,6-anhydro-N-acetyl-beta-muramate + ATP + H2O = N-acetyl-D-muramate 6-phosphate + ADP + H(+) [RHEA:24952]
  Evidence for the pathway: by sequence model
Member: N-acetylmuramic acid 6-phosphate etherase, gene murQ (YPA_2364), UniProt Q1C5E3, EC 4.2.1.126
  N-acetyl-D-muramate 6-phosphate + H2O = N-acetyl-D-glucosamine 6-phosphate + (R)-lactate [RHEA:26410]
  Function: Specifically catalyzes the cleavage of the D-lactyl ether substituent of MurNAc 6-phosphate, producing GlcNAc 6-phosphate and D-lactate. Together with AnmK, is also required for the utilization of anhydro-N-acetylmuramic acid (anhMurNAc) either imported from the medium or derived from its own cell wall murein, and thus plays a role in cell wall recycling.
  Evidence for the pathway: by sequence model
